Analysis of the different growth years accumulation of flavonoids in Dendrobium moniliforme (L.) Sw. by the integration of metabolomic and transcriptomic approaches
Analysis of the different growth years accumulation of flavonoids in Dendrobium moniliforme (L.) Sw. by the integration of metabolomic and transcriptomic approaches. Yingdan Yuan, et al. Front Nutr. 2022;9:928074. PMC9549206, F2

The flavonoids biosynthetic pathway of D. moniliforme. The heatmap shows the expression patterns of DEGs and DAMs during flavonoid biosynthesis. The rectangles represent the expression changes of DEGs and the circles represent the expression changes of DAMs. The color scale indicates the relative amounts of DEGs and DAMs. Darker colors indicate higher expression. Pink represents up-regulated DEGs, and blue represents down-regulated DEGs. Red represents up-regulated DAMs and green represents down-regulated DAMs. Key enzyme gene abbreviation: C4H, cinnamate 4-hydroxylase; PAL, phenylalanine ammonia lyase; 4CL, 4-coumarate: CoA ligase; CHS, chalcone synthase; CHI, chalcone isomerase; F3H, flavonoid 3-hydroxylase; F3’H, flavonoid 3’-hydroxylase; FLS, flavonol synthase; IFS: isoflavone synthase; FNS, flavone synthase; OMT, O-methyltransferase.
